ALKBH1 (alkB, alkylation repair homolog 1 (E. coli))
Signalling relations curated in SPIKE. Organism: Homo sapiens.

Downstream: ALKBH1 inhibits (-) Damaged DNA bases [Hegde 2010, PMID 20714778]